A KEGG ortholog group

Pathways:
* Biofilm formation - Vibrio cholerae (map05111)

Functional classification:
* KEGG Orthology (KO) > Brite Hierarchies > Protein families: signaling and cellular processes > Transporters
* Transporters > Other transporters > Pores ion channels

This ortholog is outer membrane protein OmpT.
KEGG ortholog K10940
Symbol: ompT

Cross-references:
* COG: COG3203
* TC: 1.B.1.8.1

References:
* Childers BM and Klose KE. Regulation of virulence in Vibrio cholerae: the ToxR regulon. Future Microbiol 2:335-44 (2007) doi:10.2217/17460913.2.3.335
* Liang W et al. The cyclic AMP receptor protein modulates quorum sensing, motility and multiple genes that affect intestinal colonization in Vibrio cholerae. Microbiology 153:2964-75 (2007) doi:10.1099/mic.0.2007/006668-0
